Compound: 4,6-CH3(COO-)C-D-Man-beta-(1->4)-D-GlcA-beta-(1->2)-D-Man-alpha-(1->3)-D-Glc-beta-(1->4)-D-Glc-alpha-1-diphospho-ditrans,octacis-undecaprenol
KEGG compound C19870

## Properties
Formula: C88H142O35P2
Exact mass: 1820.8807
Mol weight: 1821.99

## Reactions
Phosphoenolpyruvate + D-Man-beta-(1->4)-GlcA-beta-(1->2)-D-Man-alpha-(1->3)-D-Glc-beta-(1->4)-D-Glc-alpha-1-diphospho-ditrans,octacis-undecaprenol <=> 4,6-CH3(COO-)C-D-Man-beta-(1->4)-D-GlcA-beta-(1->2)-D-Man-alpha-(1->3)-D-Glc-beta-(1->4)-D-Glc-alpha-1-diphospho-ditrans,octacis-undecaprenol + Orthophosphate (R09760, EC 2.5.1.95)

## Classification
Lipids > PR  Prenol lipids > PR03 Polyprenols > PR0303 Bactoprenol diphosphates

## Cross-references
PubChem: 135626337
